CREB3L3 (cAMP responsive element binding protein 3-like 3)
Signalling relations curated in SPIKE. Organism: Homo sapiens.

Interacts with: USP7 (IP) [PMID 16713569]; CREM (IP) [PMID 16713569]; CREB3L1 (IP) [PMID 16713569]; CREB3L4 (IP) [PMID 16713569]; ATF6 (Y2H) [PMID 17145710]; CREB3 (IP) [PMID 16713569]; NFIL3 (IP) [PMID 16713569]; CEBPG (IP) [PMID 16713569]